2-methylisoborneol biosynthesis

2 reactions in ModelSEED biochemistry, ordered through shared intermediates.

1. S-adenosyl-L-methionine:geranyl-diphosphate 2-C-methyltransferase (rxn16780): S-Adenosyl-L-methionine + Geranyldiphosphate => S-Adenosyl-homocysteine + H+ + (E)-2-Methylgeranyl diphosphate. EC 2.1.1.255
2. (E)-2-methylgeranyl-diphosphate diphosphate-lyase (cyclizing, 2-methylisoborneol-forming) (rxn16819): H2O + (E)-2-Methylgeranyl diphosphate => PPi + 2-Methylisoborneol. EC 4.2.3.118

Classes: Terpenoid Biosynthesis; Secondary Metabolite Biosynthesis